# ZBTB11
Organism: Homo sapiens
Identifier: O95625
Protein name: Zinc finger and BTB domain-containing protein 11

Regulation collected from pathway and interaction resources:
- Signalling regulators without a cited paper, each acts on ZBTB11: CHEK1 [PhosphoSite, iPTMnet]
- Phosphorylation at Ser511 by CHEK1 [PhosphoSite]
- Phosphorylation at Ser537 by CHEK1 [PhosphoSite]
- Binding partners, no direction known: SMAD7 [HPRD, SPIKE; PMID 15231748]

Intercellular roles and location: intracellular